Glycolysis in Calanus finmarchicus (Calanus tonsus)

Class: Carbohydrate degradation

Sub-pathway: D-glyceraldehyde 3-phosphate and glycerone phosphate from D-glucose
Step 2 of 4: Glucose-6-phosphate isomerase, gene PGI, UniProt P46479, EC 5.3.1.9
  alpha-D-glucose 6-phosphate = beta-D-fructose 6-phosphate [RHEA:11816]
  Location: Cytoplasm
  Evidence for the pathway: by sequence model
Step 3 of 4: ATP-dependent 6-phosphofructokinase, gene PFK, UniProt Q27543, EC 2.7.1.11
  beta-D-fructose 6-phosphate + ATP = beta-D-fructose 1,6-bisphosphate + ADP + H(+) [RHEA:16109]
  Cofactors: Mg(2+)
  Regulation: Allosterically activated by ADP, AMP, or fructose 2,6-bisphosphate, and allosterically inhibited by ATP or citrate.
  Location: Cytoplasm
  Function: Catalyzes the phosphorylation of D-fructose 6-phosphate to fructose 1,6-bisphosphate by ATP, the first committing step of glycolysis.
  Evidence for the pathway: by similarity
